RHEA:15849: L-ascorbate + 2 Fe(III)-[cytochrome c] = L-dehydroascorbate + 2 Fe(II)-[cytochrome c] + 2 H(+)

Left side:
- L-ascorbate: CHEBI:38290; formula C6H7O6, charge -1; SMILES O=C1O[C@H]([C@@H](O)CO)C([O-])=C1O
- 2 x Fe(III)-[cytochrome c]: GENERIC:14399; reactive part Fe(3+) (CHEBI:29034)
Right side:
- L-dehydroascorbate: CHEBI:58539; formula C6H5O6, charge -1; SMILES O=C1O[C-]([C@@H](O)CO)C(=O)C1=O
- 2 x Fe(II)-[cytochrome c]: GENERIC:10350; reactive part Fe(2+) (CHEBI:29033)
- 2 x H(+) [hydron]: CHEBI:15378; formula H, charge 1; SMILES [H+]
Reaction SMILES (left to right): [H][C@]1([C@@H](O)CO)OC(=O)C(O)=C1[O-].[Fe+3].[Fe+3]>>O=C1O[C-]([C@@H](O)CO)C(=O)C1=O.[Fe+2].[Fe+2].[H+].[H+]
Status: approved, chemically balanced.
Cross-references: MetaCyc RXN-12876; KEGG R07679
Comment: Spontaneous reaction.

Literature: PMID:13126087, PMID:9374475, PMID:13126085, PMID:7775377
